MNXR195560: RE3423

Reaction: Delta12-Prostaglandin J2 = 15-deoxy-Delta(12,14)-prostaglandin J2 + H2O
Mass and charge balanced.
Compounds:
- Delta12-Prostaglandin J2 (MNXM1371998; biggM:CE4876), C20H29O4, charge -1, SMILES CCCCC[C@H](O)CC=C1C(=O)C=C[C@@H]1CC=CCCCC(=O)[O-]
- 15-deoxy-Delta(12,14)-prostaglandin J2 (MNXM33413; chebi:85236), C20H27O3, charge -1, SMILES CCCCC/C=C/C=C1/C(=O)C=C[C@@H]1C/C=C\CCCC(=O)[O-]
- H2O (WATER; mnx:WATER), H2O, charge 0, SMILES [H]O[H]

The same reaction in each source database:
- BiGG RE3423C (RE3423): H2O H2O + 15-deoxy-prostaglandin J2 = Delta12-Prostaglandin J2
- VMH HMR_1374: Water + 11-Oxo-5Z,9,12E,14E-Prostatetraenoic Acid => delta12-Prostaglandin J2
- VMH RE3423C: delta12-Prostaglandin J2 => Water + 15-deoxy-prostaglandin J2
